# Arsenic Poisoning
Organism: Homo sapiens
Source: DisGeNet, disease

Members (61):
1. AKAP9, AQP9, AS3MT, ATXN7, CCL20, CCL3L1, CCL4, CCRL2, CD44, CD83, CRP, CXCL2, CXCL3, ERCC1, ERCC3, ERCC4, GADD45B, GOLGA4, HSPA1B, ID2, IER3, IL1A, IL1B, IL1RN, INPP5A, KCNJ2, KRT10, MINPP1, MT1A, MTHFR, N4BP2L2, NDUFB8, NR4A2, PDE4B, PELI1, PFKFB3, PIAS1, PNP, PTX3, RFX3, RGS1, RUFY3, SFPQ, SKIL, SOD2, SOX18, SRP68, SSBP1, TAF1D, TNF
2. TNFAIP6, TNIK, TP53, TRA2A, TRAPPC10, UBE2E1, USO1, USP13, ZFAND6, ZNF267, ZNF331